A KEGG ortholog group

## Functional classification
* KEGG Orthology (KO) > Brite Hierarchies > Protein families: signaling and cellular processes > Bacterial motility proteins
* Bacterial motility proteins > Flagellar system > Flagellar assembly proteins > Others

The ortholog described above: flagellar biosynthesis protein FlhG
KEGG ortholog K04562
Symbol: flhG, fleN

## Genes in model organisms
* Bacillus subtilis subsp. subtilis 168: ylxH
* Pseudomonas aeruginosa PAO1: fleN

## Cross-references
* COG: COG0455

## References
* Kusumoto A et al. Regulation of polar flagellar number by the flhF and flhG genes in Vibrio alginolyticus. J Biochem 139:113-21 (2006) PMID:16428326
